Pathway figure: Summary of unfolded protein response and endoplasmic reticulum stress signaling pathways
Paper: Endoplasmic Reticulum Stress Signaling in Mammalian Oocytes and Embryos: Life in the Balance. Keith E. Latham. Int Rev Cell Mol Biol. ;316:227-265. PMC4617547, Figure 1
Automatic matches of the figure's words to Homo sapiens gene names (unchecked): ATF6, EIF2AK1, TRAF2, EIF2A, XBP1, ATF2, ATF4, PPP1R15A, PPP1R15B, STAT3, JUN

Caption: Summary of unfolded protein response and endoplasmic reticulum stress signaling pathways. Stress mediated by diverse agents (top box) causes accumulation of unfolded protein, which then bind to GRP78/BIP/HSPA5, releasing the three primary transducers (blue boxes). Green boxes and green lines/arrows designate pathway components that promote survival and recovery. Red boxes and red lines/arrows designate pathway components that promote apoptosis when stress is too severe or prolonged to allow survival.
